OHyWstar-tRNA (cpd37004) in ModelSEED biochemistry

formula C18H22N6O14P2R2, charge -2; SMILES *OP(=O)([O-])OC[C@H]1O[C@@H](n2cnc3c(=O)n4c(CC(O)[C@H]([NH3+])C(=O)[O-])c(C)nc4n(C)c32)[C@H](O)[C@@H]1OP(=O)([O-])O*

Synonyms: 7-(2-hydroxy-3-amino-3-carboxypropyl)-wyosine37 in tRNAPhe; OHyW* in tRNAPhe

MetaCyc OHyWstar-tRNA

Formed in:
- O2 + 2-Oxoglutarate + yW-72 <=> CO2 + Succinate + OHyWstar-tRNA (rxn41274, EC 1.14.11.42)
Consumed in:
- S-Adenosyl-L-methionine + OHyWstar-tRNA <=> S-Adenosyl-homocysteine + OHyW-58-tRNAPhe (rxn46390)